MNXR196654: RXN-12027.c

Reaction: benzylglucosinolate aglycone = benzyl isothiocyanate + sulfate
Mass and charge balanced.
Compounds:
- benzylglucosinolate aglycone (MNXM1370819; seedM:cpd23692), C8H7NO4S2, charge -2, SMILES O=S(=O)([O-])O[N-]C(=S)CC1=CC=CC=C1
- benzyl isothiocyanate (MNXM3923; chebi:17484), C8H7NS, charge 0, SMILES S=C=NCC1=CC=CC=C1
- sulfate (MNXM58; chebi:16189), O4S, charge -2, SMILES O=S(=O)([O-])[O-]

The same reaction in each source database:
- ModelSEED rxn22323 (RXN-12027.c): benzylglucosinolate aglycone = Sulfate + Benzyl isothiocyanate
